Functions of the Drosophila JAK-STAT pathway
Functions of the Drosophila JAK-STAT pathway. Marc Amoyel, et al. JAKSTAT. 2012 Jul 1;1(3):176-183. PMC3670241

Figure 2. The adult midgut. (A) Homeostasis: absorptive polyploid enterocytes (ECs, blue) comprise the majority of the intestinal epithelium. Interspersed are hormone-producing enteroendocrine (ee) cells (green). Intestinal stem cells (ISCs) (yellow) are found close to the basement membrane (BM, red line). Visceral muscle cells (VM, dark green) reside under the basement membrane. ISCs express high levels of the Notch ligand Delta (red circles). Yorkie (Yki) activity is repressed in ISCs and ECs by the Hippo (Hpo) pathway. Notch signaling is prominent in enteroblasts (EBs, orange), the ISC daughter cell that gives rise to EC and ee cells. Activity of the JAK-STAT pathway (denoted pSTAT) is highest in EBs. STAT92E function is required in EBs for differentiation (arrows from pSTAT to EC and ee cells). Whether ISCs require JAK-STAT signaling for self-renewal is still controversial, as is the cellular source of upd (see text for details). (B) Regeneration: under a variety of conditions, including basement membrane damage (DSS), bacterial infection or bleomycin, ISC proliferation rate is dramatically increased as a regenerative response in the intestinal epithelium. In ECs, JNK signaling is activated while Hpo is inactivated. This leads to the nuclear accumulation of Yki, which directly or indirectly induces upd genes, in particular upd3. Upd ligands act non-cell-autonomously on ISCs and activate STAT92E (pSTAT) in these stem cells, which rapidly increases their proliferation rate. Upd can also be produced by ISCs, which then acts in an autocrine manner to stimulate ISC mitoses. Some groups have reported that Yki is activated in ISCs during regeneration and that this drives ISC proliferation in parallel to JAK-STAT signaling.

Automatic matches of the figure's words to Drosophila melanogaster gene names (unchecked): upd3, ec, ee, hpo, yki, eb, Bm, dss
